# The Amphipathic Peptide Mastoparan (Mastoparan) Family (TC 1.C.32)

Transporter Classification Database family. Class 1: Channels/Pores; subclass 1.C: Pore-Forming Toxins (Proteins and Peptides). Superfamily: Cecropin Superfamily.

Mastoparans are 14 (sometimes 13 or 15) amino acyl residue, amphipathic, α-helical peptides present in the venom of hornets, wasps and yellow jackets. They exert numerous biological effects including (1) degranulation of mast cells, (2) G-protein receptor mimicry, (3) phospholipase A2 stimulation, and (4) inhibition of Golgi vesicle transport. They all increase bilayer permeability to hydrophilic solutes by forming short lived pores. Because they are too short to span the membrane as amphipathic α-helices (a configuration they assume when in association with membranes), it is thought that they form bundles of peptides in a so called 'barrel-stove' configuration. Pore formation has been demonstrated electrophysiologically as well as by demonstrating increased permeability to hydrophilic molecules and dyes. They also exhibit cytotoxicity, but certain amino acid substitutions reduce the activity (Irazazabal et al. 2016). Their actual transmembrane architecture is unknown.

Amphipathic peptides can cause biological membranes to leak either by dissolving their lipid content via a detergent-like mechanism or by forming pores on the membrane surface (Yang et al. 2022). These modes of membrane damage have been related to the toxicity of amyloid peptides and to the activities of antimicrobial peptides. The structures of bacterial cell envelopes and their interactions with several antimicrobial peptides have been reviewed (Sharma et al. 2024).

The generalized transport reaction catalyzed by mastoparan pores is:

Small molecules (in) Small molecules (out)